Equation: a (3R)-3-hydroxyacyl-CoA + NADP(+) = a 3-oxoacyl-CoA + NADPH + H(+)
Participants:
- a (3R)-3-hydroxyacyl-CoA [(R)-3-hydroxyacyl-CoA(4−)]: CHEBI:57319; formula C24H35N7O18P3SR, charge -4; SMILES [1*][C@@H](O)CC(=O)SCCNC(=O)CCNC(=O)[C@H](O)C(C)(C)COP(=O)([O-])OP(=O)([O-])OC[C@H]1O[C@@H](n2cnc3c(N)ncnc32)[C@H](O)[C@@H]1OP(=O)([O-])[O-]
- NADP(+) [NADP(3−)]: CHEBI:58349; formula C21H25N7O17P3, charge -3; SMILES NC(=O)c1ccc[n+]([C@@H]2O[C@H](COP(=O)([O-])OP(=O)([O-])OC[C@H]3O[C@@H](n4cnc5c(N)ncnc54)[C@H](OP(=O)([O-])[O-])[C@@H]3O)[C@@H](O)[C@H]2O)c1
- a 3-oxoacyl-CoA [3-oxoacyl-CoA(4−)]: CHEBI:90726; formula C24H33N7O18P3SR, charge -4; SMILES *C(=O)CC(=O)SCCNC(=O)CCNC(=O)[C@H](O)C(C)(C)COP(=O)([O-])OP(=O)([O-])OC[C@H]1O[C@@H](n2cnc3c(N)ncnc32)[C@H](O)[C@@H]1OP(=O)([O-])[O-]
- NADPH [NADPH(4−)]: CHEBI:57783; formula C21H26N7O17P3, charge -4; SMILES NC(=O)C1=CN([C@@H]2O[C@H](COP(=O)([O-])OP(=O)([O-])OC[C@H]3O[C@@H](n4cnc5c(N)ncnc54)[C@H](OP(=O)([O-])[O-])[C@@H]3O)[C@@H](O)[C@H]2O)C=CC1
- H(+) [hydron]: CHEBI:15378; formula H, charge 1; SMILES [H+]
Reaction SMILES (left to right): [1*][C@@H](O)CC(=O)SCCNC(=O)CCNC(=O)[C@H](O)C(C)(C)COP(=O)([O-])OP(=O)([O-])OC[C@H]1O[C@@H](N2C=NC3=C2N=CN=C3N)[C@H](O)[C@@H]1OP(=O)([O-])[O-].NC(=O)C1=CC=C[N+]([C@@H]2O[C@H](COP(=O)([O-])OP(=O)([O-])OC[C@H]3O[C@@H](N4C=NC5=C4N=CN=C5N)[C@H](OP(=O)([O-])[O-])[C@@H]3O)[C@@H](O)[C@H]2O)=C1>>*C(=O)CC(=O)SCCNC(=O)CCNC(=O)[C@H](O)C(C)(C)COP(=O)([O-])OP(=O)([O-])OC[C@H]1O[C@@H](N2C=NC3=C2N=CN=C3N)[C@H](O)[C@@H]1OP(=O)([O-])[O-].NC(=O)C1=CN([C@@H]2O[C@H](COP(=O)([O-])OP(=O)([O-])OC[C@H]3O[C@@H](N4C=NC5=C4N=CN=C5N)[C@H](OP(=O)([O-])[O-])[C@@H]3O)[C@@H](O)[C@H]2O)C=CC1.[H+]
Status: approved, chemically balanced.
General form of 5 reaction(s):
- (3R)-3-hydroxybutanoyl-CoA + NADP(+) = acetoacetyl-CoA + NADPH + H(+) (RHEA:45796)
- (3R)-hydroxyoctanoyl-CoA + NADP(+) = 3-oxooctanoyl-CoA + NADPH + H(+) (RHEA:45844)
- (3R)-3-hydroxydodecanoyl-CoA + NADP(+) = 3-oxododecanoyl-CoA + NADPH + H(+) (RHEA:45848)
- a very-long-chain (3R)-3-hydroxyacyl-CoA + NADP(+) = a very-long-chain 3-oxoacyl-CoA + NADPH + H(+) (RHEA:48680)
- a long-chain (3R)-hydroxyacyl-CoA + NADP(+) = a long-chain 3-oxo-fatty acyl-CoA + NADPH + H(+) (RHEA:87639)

Enzymes curated in Swiss-Prot (9 proteins, 9 organisms):
- Mycobacterium tuberculosis (strain ATCC 25618 / H37Rv): mabA (P9WGT3; physiological direction right-to-left; experimental; PMID:11932442, PMID:17059223, PMID:18155153, PMID:9802011)
- Mycolicibacterium smegmatis (strain ATCC 700084 / mc(2)155) (Mycobacterium smegmatis): mabA (P71534; physiological direction right-to-left; experimental; PMID:29717709)
- Acinetobacter sp. (strain RA3849): phaB (P50203)
- Allochromatium vinosum (strain ATCC 17899 / DSM 180 / NBRC 103801 / NCIMB 10441 / D) (Chromatium vinosum): phaB (P45375)
- Cupriavidus necator (strain ATCC 17699 / DSM 428 / KCTC 22496 / NCIMB 10442 / H16 / Stanier 337) (Ralstonia eutropha): phaB (P14697)
- Paracoccus denitrificans: phaB (P50204)
- Rhizobium meliloti (strain 1021) (Ensifer meliloti) (Sinorhizobium meliloti): phaB (P50205)
- Shinella zoogloeoides (Crabtreella saccharophila): phaB (P23238)
- Synechocystis sp. (strain ATCC 27184 / PCC 6803 / Kazusa): phaB (P73826; curator inference; PMID:26358291)

Literature: PMID:12517343, PMID:24211201, PMID:23913421

Enzyme classification: EC 1.1.1.36, acetoacetyl-CoA reductase
Gene Ontology function: GO:0018454 acetoacetyl-CoA reductase activity
Cross-references: KEGG R01779; MetaCyc RXN-13279
Rhea entry RHEA:22256.
